Selenocysteinyl-tRNA(Sec) biosynthesis in Prochlorococcus marinus (strain MIT 9215)

Class: Aminoacyl-tRNA biosynthesis

Sub-pathway: L-seryl-tRNA(Sec) from L-serine and tRNA(Sec)
Step 1 of 1: Serine--tRNA ligase, gene serS (P9215_14021), UniProt A8G5Y6, EC 6.1.1.11
  tRNA(Ser) + L-serine + ATP = L-seryl-tRNA(Ser) + AMP + diphosphate + H(+) [RHEA:12292]
  tRNA(Sec) + L-serine + ATP = L-seryl-tRNA(Sec) + AMP + diphosphate + H(+) [RHEA:42580]
  Location: Cytoplasm
  Evidence for the pathway: by sequence model
